EC 1.5.98.2: 5,10-methylenetetrahydromethanopterin reductase

Reaction catalysed:
- 5-methyl-5,6,7,8-tetrahydromethanopterin + oxidized coenzyme F420-(gamma-L-Glu)(n) + H(+) = 5,10-methylenetetrahydromethanopterin + reduced coenzyme F420-(gamma-L-Glu)(n)
Other names: 5,10-methylenetetrahydromethanopterin cyclohydrolase; coenzyme F420-dependent N(5),N(10)-methenyltetrahydromethanopterin reductase; methylene-H4MPT reductase; N(5),N(10)-methylenetetrahydromethanopterin:coenzyme-F420 oxidoreductase; N(5),N(10)-methylenetetrahydromethanopterin reductase
Comments:
- Catalyzes an intermediate step in methanogenesis from CO2 and H2 in archaea.
- Formerly EC 1.5.99.11.
Class: Oxidoreductases (EC 1.-.-.-) > Acting on the CH-NH group of donors (EC 1.5.-.-) > With other, known, acceptors (EC 1.5.98.-)
Rhea reactions: 5-methyl-5,6,7,8-tetrahydromethanopterin + oxidized coenzyme F420-(gamma-L-Glu)(n) + H(+) = 5,10-methylenetetrahydromethanopterin + reduced coenzyme F420-(gamma-L-Glu)(n) (RHEA:21144)
Pathways recorded on its proteins:
- One-carbon metabolism; methanogenesis from CO(2); methyl-coenzyme M from 5,10-methylene-5,6,7,8-tetrahydromethanopterin (8)
- Metabolic intermediate metabolism; lactate oxidation (1)

Swiss-Prot proteins (9 in 9 organisms):
- Archaeoglobus fulgidus (strain ATCC 49558 / DSM 4304 / JCM 9628 / NBRC 100126 / VC-16): mer (O29196)
- Methanocaldococcus jannaschii (strain ATCC 43067 / DSM 2661 / JAL-1 / JCM 10045 / NBRC 100440) (Methanococcus jannaschii): mer (Q58929)
- Methanolobus tindarius: mer (Q9UXP0)
- Methanopyrus kandleri (strain AV19 / DSM 6324 / JCM 9639 / NBRC 100938): mer (Q8TXY4)
- Methanosarcina acetivorans (strain ATCC 35395 / DSM 2834 / JCM 12185 / C2A): mer (Q8TJP7)
- Methanosarcina barkeri (strain Fusaro / DSM 804): mer (Q46FV4)
- Methanosarcina mazei (strain ATCC BAA-159 / DSM 3647 / Goe1 / Go1 / JCM 11833 / OCM 88) (Methanosarcina frisia): mer (Q8PZ66)
- Methanothermobacter marburgensis (strain ATCC BAA-927 / DSM 2133 / JCM 14651 / NBRC 100331 / OCM 82 / Marburg) (Methanobacterium thermoautotrophicum): mer (Q50744)
- Methanothermobacter thermautotrophicus (strain ATCC 29096 / DSM 1053 / JCM 10044 / NBRC 100330 / Delta H) (Methanobacterium thermoautotrophicum): mer (O27784)
